MNXR191952: ADP-dependent glucokinase

Reaction: D-glucose + ADP = D-glucose 6-phosphate + H(+) + AMP
Mass and charge balanced.
Compounds:
- D-glucose (MNXM1364061; chebi:4167), C6H12O6, charge 0, SMILES OC[C@H]1OC(O)[C@H](O)[C@@H](O)[C@@H]1O
- ADP (MNXM40333; chebi:456216), C10H12N5O10P2, charge -3, SMILES NC1=NC=NC2=C1N=CN2[C@@H]1O[C@H](COP(=O)([O-])OP(=O)([O-])[O-])[C@@H](O)[C@H]1O
- D-glucose 6-phosphate (MNXM1364111; chebi:61548), C6H11O9P, charge -2, SMILES O=P([O-])([O-])OC[C@H]1OC(O)[C@H](O)[C@@H](O)[C@@H]1O
- H(+) (MNXM1; mnx:PROTON), H, charge 1, SMILES [H+]
- AMP (MNXM728294; chebi:456215), C10H12N5O7P, charge -2, SMILES NC1=NC=NC2=C1N=CN2[C@@H]1O[C@H](COP(=O)([O-])[O-])[C@@H](O)[C@H]1O
EC numbers: 2.7.1.147 (ADP-specific glucose/glucosamine kinase)

The same reaction in each source database:
- BiGG GK_adp (ADP-dependent glucokinase): AMP C10H12N5O7P + D-Glucose 6-phosphate + H+ = ADP C10H12N5O10P2 + D-Glucose
- KEGG R05804 (ADP:D-glucose 6-phosphotransferase): ADP + D-Glucose <=> AMP + D-Glucose 6-phosphate
- MetaCyc RXN-17001: D-glucopyranose + ADP => D-glucopyranose 6-phosphate + AMP + H+
- Rhea 11460: D-glucose + ADP = D-glucose 6-phosphate + AMP + H(+)
- SABIO-RK 5395: ADP + D-Glucose = AMP + D-Glucose 6-phosphate
- SABIO-RK 9512: ADP + D-Glucose = AMP + Glucose 6-phosphate
- ModelSEED rxn04042 (ADP:D-glucose 6-phosphotransferase; ADP-specific glucokinase; R05804): ADP + D-Glucose = AMP + 2 H+ + D-glucose-6-phosphate
